# pyrroloquinoline quinone biosynthesis protein A
KEGG ortholog K06135
Symbol: pqqA
